Causal activity model. Organism: Mus musculus.

1. deoxynucleoside kinase activity, enabled by Dguok [PMID 12363036, PMID 6260206]
   2'-deoxyinosine => 2'-deoxyinosine 5'-phosphate(2-) [PMID 6260206]
   part of: dIMP salvage (primary output 2'-deoxyinosine 5'-phosphate(2-)) [PMID 12363036]

Gene products: Dguok

Model: dIMP salvage (Mouse)